OPRM1: pathway-derived functional interactions
Reactome functional interaction network. Organism: Homo sapiens.

- OPRM1 acts on [catalysis, same complex, shared input] GNB1, GNG2.
- OPRM1 acts on and is acted on by [catalysis, same complex, shared input] GNA11, GNA14, GNA15, GNAQ.
- OPRM1 is acted on by [catalysis] GRK1, GRK2, GRK3, GRK4, GRK5, GRK6, GRK7.
- OPRM1 is acted on by [expression control] SP1, SP3.
- OPRM1 is functionally linked, without direction, to [same complex, shared input] ARRB1, ARRB2, GNAI1, GNAI2, GNAI3, GNAO1, GNAT3, GNG10, GNG12, GNG13, GNG3, GNG4, GNG5, GNG7, GNG8, GNGT1, GNGT2, PDYN, PENK, POMC.
- OPRM1 is inhibited by (-) [inhibition] GPSM1, GPSM3.